Caffeine (part 1 of 2)
Rattus norvegicus, Comparative Toxicogenomics Database, MeSH D002110

Caffeine results in decreased expression of mRNA:
- Adarb1, Ankrd37, Atpaf1, Ccdc174, Ccz1, Coch, Csnk2a2, Cyp7b1, Dcaf11, Ddx31, Dhcr24, Dtx4, Ebpl, Eci1, Ell, Emc6, Endod1, Ces1c, Esyt2, Fastkd3, Fdft1, Fdx1, Gdf10, Gosr1, Grpr, Grwd1, Hacd1, Hmgcs1, Hsd17b7, Idi1, Ino80c, Insig1, Kctd14, Lysmd2, Marchf11, Mogat1, Mrm3, Mrpl19, Msmo1, Mthfd2l, Mtrr, Nrf1, Pde11a, Pde5a, Pdhx, Pitx2, Prmt3, Prorsd1, Pwp2, Qrsl1, Rabgef1, Rabl3, Rbm12, Rims2, Rpia, Rwdd2b, Scd, Sigmar1, Slc25a37, Slc30a7, Sqle, Stard4, Taf1d, Tbrg4, Tlcd1, Tmed5, Tmem69, Tyms, Tyw5, Ubiad1, Utp18, Wdr43, Xkr5, Zfp276, ZFP553, Zfp819 (PMID 20864626)
- Alms1, Apoa1, Apoa2, Apob, Apoc1, Apoc2, Apom, Cat, Cav3, Cyp11b1, Cyp11b2, Dhcr7, Hdlbp, Hnrnpk, Hsp90b1, Mvd, Pcsk9, Plg, Ptgr1, Sc5d, Scarb1, Sorl1, Vcan, Vtn (PMID 25868845)
- Bcl2, Bdnf, Cdk2, Grin1, Grin2b, Ntrk2, Snap25, Syn1 (PMID 35917217)
- Cebpa, Fabp4, Il6, Lep, Lpl, Pparg, Tnf (PMID 23727198)
- Agtr1a, Alpl, Bglap, Runx2, Spp1 (PMID 30423288)
- Adcy5, Adora2b, Creb1, Lepr (PMID 26367767)
- Cyp11a1, CYP21A2, Nr5a1, Star (PMID 24717552)
- Hsd11b2, Igf1, Igf1r, Insr (PMID 22583948)
- Smad2, Smad3, Tgfb1, Tgfbr1 (PMID 32663519)
- Acan, Akt1, Col2a1 (PMID 29966748)
- Agtr2, Nphs1, Nphs2 (PMID 25986755)
- Cebpb, Cyp21a1, Hsd3b1 (PMID 30528684)
- Cpt1a, Ppara, Sirt1 (PMID 30776459)
- Fas, Pak1, Prkar1a (PMID 29343424)
- Adora2a, Egr1 (PMID 16771831)
- Ibsp, Sox9 (PMID 31874197)
- Klf4, Wt1 (PMID 31306741)
- Nfe2l2, Nqo1 (PMID 34590332)
- Adora1 (PMID 12153486)
- Col1a1 (PMID 24275088)
- Gja1 (PMID 28087314)
- Msh2 (PMID 12706856)

Caffeine results in increased expression of mRNA:
- Aldh9a1, Sh2b2, Arrb2, C2cd5, Cdc25b, Cdh1, Ddhd1, Fbln2, Fbrs, Fcsk, Fhl1, Filip1l, Heca, Hspb1, Hspb6, Id3, Ikbkb, Il10rb, Il4r, Kidins220, Mapk15, Mutyh, Oxsr1, Pgr, Ptgfrn, Qars1, Rab3ip, Rhebl1, Rnf166, Sharpin, Slc17a5, Slc8b1, Snx3, Sqstm1, Stim1, Tbc1d8b, Tnfrsf19, Tnks2, Tpra1, Usp11 (PMID 20864626)
- Cyp17a1, Cyp21a1, Dnmt3b, Ebp, Fdft1, Gsk3a, Hmgcs1, Hsd3b1, Mvk, Sqle, Star (PMID 25868845)
- Acly, Fasn, Il6, Srebf1, Tnf (PMID 30776459)
- Adipor2, Hsd11b1, Lepr, Nr3c1, Prkaa2 (PMID 22583948)
- Mef2a, Mef2c, Myh7, Nppa, Nppb (PMID 25093688)
- Acta2, CXCL8, Il1b, Tgfb1 (PMID 29055810)
- Dnmt1, Dnmt3a, Hdac1, Hdac2 (PMID 24717552)
- Bax, Gad1, Grin2a (PMID 35917217)
- Ace, Cebpa (PMID 30423288)
- Adamts5, Mmp13 (PMID 31874197)
- Sult1a1, Sult2a1 (PMID 21721019)
- Casp3 (PMID 19815060)
- Cyp19a1 (PMID 28111094)
- Dusp8 (PMID 9813294)
- Gnai1 (PMID 15708489)
- Hdac7 (PMID 31306741)
- Hmgcr (PMID 29800656)
- Mir421 (PMID 38759937)
- Nr3c2 (PMID 22959462)
- Ppargc1a (PMID 17516843)
- Srebf2 (PMID 30825513)

Caffeine results in decreased expression of protein:
- Smad2, Sox9, Tgfb1, Tgfbr1 (PMID 32663519)
- Acan, Mtor, Sqstm1 (PMID 38759937)
- Gnai1, Gnai2, Gnas (PMID 15708489)
- Gnaq, Grm1, Plcb1 (PMID 15998294)
- Klf4, Nphs1, Wt1 (PMID 31306741)
- Cort, Scarb1 (PMID 25868845)
- Igf1, Igf1r (PMID 22583948)
- Nfe2l2, Nqo1 (PMID 34590332)
- Agtr2 (PMID 25986755)
- Bdnf (PMID 35917217)
- Col2a1 (PMID 29966748)
- Lep (PMID 26367767)
- Mki67 (PMID 30528684)
- Nr5a1 (PMID 24717552)
- Prkaca (PMID 30825513)
- Sirt1 (PMID 30776459)

Caffeine results in increased expression of protein:
- Ada, Cad, Dhodh, Hprt1, Pnp (PMID 6149265)
- Fasn, Nr3c1, Srebf1 (PMID 30776459)
- Ace, Agt (PMID 30423288)
- Cat, Sod2 (PMID 23099337)
- Hmgcr, Srebf2 (PMID 30825513)
- Mef2a, Mef2c (PMID 25093688)
- Sult1a1, Sult2a1 (PMID 21721019)
- Cyp19a1 (PMID 28111094)
- Eif4ebp1 (PMID 21081844)
- Gad1 (PMID 35917217)
- Hdac7 (PMID 31306741)
- Map1lc3b (PMID 38759937)
- Ren (PMID 3044993)

Caffeine results in increased activity of protein:
- Ache, Ada, Pde5a (PMID 37865952)
- Edn1, Ren (PMID 1860718)
- Casp3 (PMID 12395097)
- Cyp1a2 (PMID 15822860)
- Gpt (PMID 30776459)
- Tdo2 (PMID 8164501)

Caffeine affects the expression of mRNA:
- Cobl, Gpc3, Wnt4 (PMID 20864626)
- Akt1, Cebpa (PMID 30528684)
- Igf1r, Pcna (PMID 29343424)
- Nefh (PMID 22954530)

Caffeine results in decreased activity of protein:
- Ache, Nt5e (PMID 28465162)
- Adora1 (PMID 15708489)
- Igf1 (PMID 24239806)
- Slc1a1 (PMID 23262392)

Caffeine results in decreased expression of protein modified form:
- Akt1, Eif4ebp1, Rps6, Rps6kb1 (PMID 21081844)
- Casp3 (PMID 18283038)

Caffeine results in increased secretion of protein:
- Gast (PMID 19208342)
- Ren (PMID 10803761)

Caffeine affects the expression of protein:
- Igf1, Pcna (PMID 29343424)

Caffeine results in increased methylation of promoter:
- Nr5a1 (PMID 24717552)
- Scarb1 (PMID 25868845)

Caffeine results in decreased methylation of promoter:
- Ace (PMID 30423288)

Caffeine results in increased expression of:
- Agtr1a (PMID 25986755)

Caffeine results in increased cleavage of protein:
- Casp3 (PMID 21081844)

Caffeine results in increased mutagenesis of gene:
- Ctnnb1 (PMID 18283038)

Caffeine results in increased secretion of protein alternative form:
- Pomc (PMID 22959462)

Interactions in context:
- Caffeine inhibits the reaction [Dietary Fats results in increased expression of ACACA mRNA] (PMID 29249184)
- caffeic acid inhibits the reaction [Caffeine results in decreased activity of ACHE protein] (PMID 28465162)
- Caffeine promotes the reaction [caffeic acid results in decreased activity of ACHE protein] (PMID 28465162)
- naringin inhibits the reaction [Caffeine results in increased activity of ACHE protein] (PMID 37865952)
- naringin inhibits the reaction [[potassium bromate co-treated with Caffeine] results in increased activity of ACHE protein] (PMID 37865952)
- [potassium bromate co-treated with Caffeine] results in increased activity of ACHE protein (PMID 37865952)
- naringin inhibits the reaction [Caffeine results in increased activity of ADA protein] (PMID 37865952)
- naringin inhibits the reaction [[potassium bromate co-treated with Caffeine] results in increased activity of ADA protein] (PMID 37865952)
- [potassium bromate co-treated with Caffeine] results in increased activity of ADA protein (PMID 37865952)
- Caffeine inhibits the reaction [N(6)-cyclopentyladenosine binds to and results in increased activity of ADORA1 protein] (PMID 10401785)
- Caffeine promotes the reaction [Phenylisopropyladenosine binds to and results in increased activity of ADORA1 protein] (PMID 3003150)
- Caffeine analog binds to and results in decreased activity of ADORA2A protein (PMID 15452191)
- Caffeine inhibits the reaction [Dietary Fats results in decreased expression of ALB protein] (PMID 29249184)
- [Caffeine co-treated with Dietary Fats] results in increased expression of APOB mRNA (PMID 29800656)
- 2-(4-(2-carboxyethyl)phenethylamino)-5'-N-ethylcarboxamidoadenosine inhibits the reaction [Caffeine results in decreased expression of BDNF mRNA] (PMID 35917217)
- 2-(4-(2-carboxyethyl)phenethylamino)-5'-N-ethylcarboxamidoadenosine inhibits the reaction [Caffeine results in decreased expression of BDNF protein] (PMID 35917217)
- Caffeine inhibits the reaction [Aluminum Chloride results in decreased expression of BDNF mRNA] (PMID 26339337)
- Colforsin inhibits the reaction [Caffeine results in decreased expression of BDNF mRNA] (PMID 35917217)
- Colforsin inhibits the reaction [Caffeine results in decreased expression of BDNF protein] (PMID 35917217)
- [Caffeine co-treated with Ephedrine] results in increased cleavage of CASP3 protein (PMID 15537744)
- Caffeine inhibits the reaction [Cadmium results in increased expression of CASP9 mRNA] (PMID 33372294)
- [Caffeine co-treated with Cadmium Chloride] results in decreased activity of CAT protein (PMID 23099337)
- [Caffeine co-treated with Cadmium Chloride] results in increased expression of CAT protein (PMID 23099337)
- Caffeine inhibits the reaction [Dietary Fats results in decreased expression of CPT1A mRNA] (PMID 29249184)
- 2-(4-(2-carboxyethyl)phenethylamino)-5'-N-ethylcarboxamidoadenosine inhibits the reaction [Caffeine results in decreased expression of CREB1 mRNA] (PMID 35917217)
- Colforsin inhibits the reaction [Caffeine results in decreased expression of CREB1 mRNA] (PMID 35917217)
- [Isoproterenol co-treated with Caffeine] results in decreased expression of CTH mRNA (PMID 29447158)
- Caffeine inhibits the reaction [Doxorubicin results in decreased expression of CTNNB1 protein] (PMID 30377735)
- Caffeine promotes the reaction [2-amino-1-methyl-6-phenylimidazo(4,5-b)pyridine results in increased expression of CYP1A2 mRNA] (PMID 12706856)
- CYP1A2 protein affects the metabolism of Caffeine (PMID 15619608)
- CYP1A2 protein binds to and affects the metabolism of Caffeine (PMID 15659567)
- [Fluvoxamine results in decreased activity of CYP1A2 protein] which results in decreased metabolism of Caffeine (PMID 26599973)
- [N,N-diallyl-5-methoxytryptamine results in decreased activity of CYP1A2 protein] which results in decreased metabolism of Caffeine (PMID 26599973)
- Caffeine inhibits the reaction [N-Methyl-3,4-methylenedioxyamphetamine promotes the reaction [Spiperone binds to DRD2 protein]] (PMID 16889759)
- [Caffeine co-treated with Dextroamphetamine] affects the expression of EGR1 mRNA (PMID 16771831)
- Caffeine inhibits the reaction [Dietary Fats results in increased expression of FAS mRNA] (PMID 29249184)
- Caffeine inhibits the reaction [Aluminum Chloride results in increased expression of GFAP protein] (PMID 26339337)
- Caffeine inhibits the reaction [Dietary Fats results in increased activity of GPT protein] (PMID 29249184)
- Caffeine promotes the reaction [allyl alcohol results in increased activity of GPT protein] (PMID 11394713)
- Fomepizole inhibits the reaction [Caffeine promotes the reaction [allyl alcohol results in increased activity of GPT protein]] (PMID 11394713)
- [Caffeine co-treated with Ephedrine] results in increased phosphorylation of H2AX protein (PMID 15537744)
- Caffeine promotes the reaction [Lipopolysaccharides results in increased expression of HMGCR mRNA] (PMID 29958987)
- [Dietary Fats co-treated with Caffeine] results in decreased expression of HMGCR mRNA (PMID 29800656)
- HOMER1 protein alternative form inhibits the reaction [Caffeine promotes the reaction [RYR2 protein results in increased secretion of Calcium]] (PMID 12887973)
- Caffeine inhibits the reaction [Cadmium results in decreased expression of HSD17B3 mRNA] (PMID 33372294)
- Caffeine inhibits the reaction [Cadmium results in decreased expression of HSD3B1 mRNA] (PMID 33372294)
- Caffeine promotes the reaction [Lipopolysaccharides results in increased expression of IL6 protein] (PMID 29055810)
- [Caffeine co-treated with Dietary Fats] results in decreased expression of LDLR mRNA (PMID 29800656)
- Caffeine promotes the reaction [Dietary Fats results in decreased expression of LDLR mRNA] (PMID 29800656)
- Dantrolene inhibits the reaction [Caffeine results in increased expression of MEF2A mRNA] (PMID 25093688)
- Dantrolene inhibits the reaction [Caffeine results in increased expression of MEF2A protein] (PMID 25093688)
- Dantrolene inhibits the reaction [Caffeine results in increased expression of MEF2C mRNA] (PMID 25093688)
- Dantrolene inhibits the reaction [Caffeine results in increased expression of MEF2C protein] (PMID 25093688)
- Caffeine inhibits the reaction [Cadmium results in decreased expression of MFN1 mRNA] (PMID 33372294)
- Caffeine inhibits the reaction [Cadmium results in decreased expression of MFN2 mRNA] (PMID 33372294)
- Caffeine inhibits the reaction [Aluminum Chloride results in decreased expression of MKI67 protein] (PMID 26339337)
- Caffeine promotes the reaction [[2-amino-1-methyl-6-phenylimidazo(4,5-b)pyridine co-treated with Dietary Fats] results in increased expression of MYC mRNA] (PMID 18283038)
- Curcumin inhibits the reaction [Caffeine results in increased expression of MYH7 mRNA] (PMID 25093688)
- Curcumin promotes the reaction [KN 93 inhibits the reaction [Caffeine results in increased expression of MYH7 mRNA]] (PMID 25093688)
- Cyclosporine inhibits the reaction [Caffeine results in increased expression of MYH7 mRNA] (PMID 25093688)
- Dantrolene inhibits the reaction [Caffeine results in increased expression of MYH7 mRNA] (PMID 25093688)
- KN 93 inhibits the reaction [Caffeine results in increased expression of MYH7 mRNA] (PMID 25093688)
- KN 93 promotes the reaction [Curcumin inhibits the reaction [Caffeine results in increased expression of MYH7 mRNA]] (PMID 25093688)
- Caffeine inhibits the reaction [[moxonidine binds to and results in increased activity of NISCH protein] which results in decreased susceptibility to Ethanol] (PMID 22613216)
- [Isoproterenol co-treated with Caffeine] results in decreased expression of NOS3 mRNA (PMID 29447158)
- Caffeine analog inhibits the reaction [2-(4-(2-carboxyethyl)phenethylamino)-5'-N-ethylcarboxamidoadenosine inhibits the reaction [Phenylephrine results in increased expression of NPPA mRNA]] (PMID 15452191)
- Dantrolene inhibits the reaction [Caffeine results in increased expression of NPPA mRNA] (PMID 25093688)
- Dantrolene inhibits the reaction [Caffeine results in increased expression of NPPB mRNA] (PMID 25093688)
- caffeic acid inhibits the reaction [Caffeine results in decreased activity of NT5E protein] (PMID 28465162)
- Caffeine promotes the reaction [caffeic acid results in decreased activity of NT5E protein] (PMID 28465162)
- 2-(4-(2-carboxyethyl)phenethylamino)-5'-N-ethylcarboxamidoadenosine inhibits the reaction [Caffeine results in decreased expression of NTRK2 mRNA] (PMID 35917217)
- Caffeine inhibits the reaction [Doxorubicin results in increased cleavage of PARP1 protein] (PMID 30377735)
- naringin inhibits the reaction [Caffeine results in increased activity of PDE5A protein] (PMID 37865952)
- naringin inhibits the reaction [[potassium bromate co-treated with Caffeine] results in increased activity of PDE5A protein] (PMID 37865952)
- [potassium bromate co-treated with Caffeine] results in increased activity of PDE5A protein (PMID 37865952)
- Caffeine inhibits the reaction [[3,4-dihydroxyphenylglycol co-treated with Guanosine 5'-O-(3-Thiotriphosphate)] results in increased activity of PLCB1 protein] (PMID 15998294)
- Caffeine inhibits the reaction [3,4-dihydroxyphenylglycol results in increased activity of PLCB1 protein] (PMID 15998294)
- Caffeine inhibits the reaction [Guanosine 5'-O-(3-Thiotriphosphate) results in increased activity of PLCB1 protein] (PMID 15998294)
- Caffeine inhibits the reaction [Dietary Fats results in decreased expression of PPARA mRNA] (PMID 29249184)
- Dantrolene inhibits the reaction [Caffeine promotes the reaction [RYR2 protein results in increased secretion of Calcium]] (PMID 12887973)
- Caffeine inhibits the reaction [Dietary Fats results in increased expression of SCARB1 mRNA] (PMID 29800656)
- Caffeine inhibits the reaction [Lipopolysaccharides results in increased expression of SCARB1 mRNA] (PMID 29958987)
- Caffeine inhibits the reaction [Lipopolysaccharides results in increased expression of SCARB1 protein] (PMID 29958987)
- Caffeine inhibits the reaction [Doxorubicin results in increased secretion of SFRP1 protein] (PMID 30377735)
- Caffeine inhibits the reaction [Tetradecanoylphorbol Acetate results in increased activity of SLC1A1 protein] (PMID 23262392)
- Caffeine inhibits the reaction [Cadmium results in decreased expression of STAR mRNA] (PMID 33372294)
- Caffeine promotes the reaction [Lipopolysaccharides results in increased expression of TNF protein] (PMID 29055810)
- Caffeine inhibits the reaction [Diethylnitrosamine results in increased expression of TP53 protein] (PMID 11751435)
- Caffeine inhibits the reaction [Diethylnitrosamine results in increased phosphorylation of TP53 protein] (PMID 11751435)

Effects on cell and tissue processes:
- Caffeine results in increased adaptive thermogenesis, in Adipose Tissue, Brown (PMID 4011637)
- caffeic acid inhibits the reaction [Caffeine results in decreased ADP phosphatase activity], in Brain, Subcellular Fractions (PMID 28465162)
- caffeic acid inhibits the reaction [[Caffeine results in decreased ADP phosphatase activity] which results in decreased nucleobase-containing small molecule catabolic process], in Brain, Subcellular Fractions (PMID 28465162)
- Caffeine promotes the reaction [caffeic acid results in decreased ADP phosphatase activity], in Brain, Subcellular Fractions (PMID 28465162)
- Caffeine promotes the reaction [[caffeic acid results in decreased ADP phosphatase activity] which results in decreased nucleobase-containing small molecule catabolic process], in Brain, Subcellular Fractions (PMID 28465162)
- Caffeine results in decreased ADP phosphatase activity, in Brain, Subcellular Fractions (PMID 28465162)
- [Caffeine results in decreased ADP phosphatase activity] which results in decreased nucleobase-containing small molecule catabolic process, in Brain, Subcellular Fractions (PMID 28465162)
- Caffeine results in increased AMP catabolic process, in Kidney (PMID 37865952)
- [Caffeine results in increased AMP catabolic process] which results in increased hydrolysis of Adenosine Monophosphate, in Kidney (PMID 37865952)
- naringin inhibits the reaction [[Caffeine results in increased AMP catabolic process] which results in increased hydrolysis of Adenosine Monophosphate], in Kidney (PMID 37865952)
- naringin inhibits the reaction [[[potassium bromate co-treated with Caffeine] results in increased AMP catabolic process] which results in increased hydrolysis of Adenosine Monophosphate], in Kidney (PMID 37865952)
- [potassium bromate co-treated with Caffeine] results in increased AMP catabolic process, in Kidney (PMID 37865952)
- [[potassium bromate co-treated with Caffeine] results in increased AMP catabolic process] which results in increased hydrolysis of Adenosine Monophosphate, in Kidney (PMID 37865952)
- Caffeine affects apoptotic DNA fragmentation, in Pulmonary Alveoli, Macrophages (PMID 10967407)
- Caffeine affects apoptotic process, in Pulmonary Alveoli, Macrophages (PMID 10967407)
- Caffeine inhibits the reaction [Aluminum Chloride results in increased apoptotic process], in Brain, CA1 Region, Hippocampal (PMID 26339337)
- Caffeine inhibits the reaction [Aluminum Chloride results in increased apoptotic process], in Brain, CA3 Region, Hippocampal (PMID 26339337)
- Caffeine results in increased apoptotic process, in Brain, Neurons (PMID 12395097)
- Caffeine results in increased apoptotic process, in PC12 Cells (PMID 21081844)
- Cycloheximide inhibits the reaction [Caffeine results in increased apoptotic process], in Brain, Neurons (PMID 12395097)
- Potassium inhibits the reaction [Caffeine results in increased apoptotic process], in Brain, Neurons (PMID 12395097)
- Caffeine results in increased arginase activity, in Kidney (PMID 37865952)
- naringin inhibits the reaction [Caffeine results in increased arginase activity], in Kidney (PMID 37865952)
- naringin inhibits the reaction [[potassium bromate co-treated with Caffeine] results in increased arginase activity], in Kidney (PMID 37865952)
- [potassium bromate co-treated with Caffeine] results in increased arginase activity, in Kidney (PMID 37865952)
- Caffeine results in increased ATP-dependent activity, in Kidney (PMID 37865952)
- [Caffeine results in increased ATP-dependent activity] which results in increased hydrolysis of Adenosine Triphosphate, in Kidney (PMID 37865952)
- naringin inhibits the reaction [[Caffeine results in increased ATP-dependent activity] which results in increased hydrolysis of Adenosine Triphosphate], in Kidney (PMID 37865952)
- naringin inhibits the reaction [[[potassium bromate co-treated with Caffeine] results in increased ATP-dependent activity] which results in increased hydrolysis of Adenosine Triphosphate], in Kidney (PMID 37865952)
- [potassium bromate co-treated with Caffeine] results in increased ATP-dependent activity, in Kidney (PMID 37865952)
- [[potassium bromate co-treated with Caffeine] results in increased ATP-dependent activity] which results in increased hydrolysis of Adenosine Triphosphate, in Kidney (PMID 37865952)
- [Caffeine results in increased autophagy] which results in increased autophagosome, in Cartilage, Articular (PMID 38759937)
- Caffeine results in increased autophagosome assembly, in Fetus, Kidney, Podocytes (PMID 31306741)
- Caffeine results in increased autophagosome organization, in Cartilage, Articular (PMID 38759937)
- Caffeine results in increased autophagy, in Cartilage, Articular (PMID 38759937)
- Caffeine affects bone development, in Fetus, Femur (PMID 31874197)
- Caffeine results in decreased bone growth, in Femur (PMID 30423288)
- Caffeine results in decreased bone growth, in Fetus, Femur (PMID 30423288)
- Caffeine results in decreased C21-steroid hormone biosynthetic process, in Adrenal Cortex (PMID 29343424)
- [Caffeine results in decreased C21-steroid hormone biosynthetic process] which results in decreased abundance of Aldosterone, in Adrenal Cortex (PMID 29343424)
- [Caffeine results in decreased C21-steroid hormone biosynthetic process] which results in decreased abundance of Corticosterone, in Adrenal Cortex (PMID 29343424)
- Caffeine results in increased calcium-mediated signaling, in Muscle, Skeletal, Cells, Cultured (PMID 7585891)
- Nifedipine inhibits the reaction [Caffeine results in increased calcium-mediated signaling], in Muscle, Skeletal, Cells, Cultured (PMID 7585891)
- Tetracaine affects the reaction [Caffeine results in increased calcium-mediated signaling], in Muscle, Skeletal, Cells, Cultured (PMID 7585891)
- Caffeine results in decreased cAMP biosynthetic process, in Fetus, Liver (PMID 30825513)
- Caffeine results in increased cAMP metabolic process, in Fetus, Hippocampus, Cell Line, Transformed (PMID 35917217)
- Caffeine results in increased cAMP metabolic process, in Fetus, Hippocampus (PMID 35917217)
- [Caffeine results in increased cAMP metabolic process] which results in decreased abundance of Cyclic AMP, in Fetus, Hippocampus, Cell Line, Transformed (PMID 35917217)
- [Caffeine results in increased cAMP metabolic process] which results in decreased abundance of Cyclic AMP, in Fetus, Hippocampus (PMID 35917217)
- Caffeine affects cartilage development, in Cartilage, Articular (PMID 38759937)
- Caffeine results in decreased cell cycle, in PC12 Cells (PMID 21081844)
- [Caffeine results in increased cellular response to X-ray] which results in increased cell death, in Embryo, Mammalian, Fibroblasts, Cell Line, Transformed (PMID 11278490)
- Caffeine inhibits the reaction [1-Methyl-4-phenylpyridinium results in decreased cell population proliferation], in PC12 Cells (PMID 21081844)
- Caffeine promotes the reaction [1-Methyl-4-phenylpyridinium results in decreased cell population proliferation], in PC12 Cells (PMID 21081844)
- Caffeine results in decreased cell population proliferation, in PC12 Cells (PMID 21081844)
- Caffeine results in decreased cell population proliferation, in Fetus, Kidney, Podocytes (PMID 31306741)
- caffeic acid inhibits the reaction [Caffeine results in decreased cellular biogenic amine catabolic process], in Brain, Subcellular Fractions (PMID 28465162)
- Caffeine promotes the reaction [caffeic acid results in decreased cellular biogenic amine catabolic process], in Brain, Subcellular Fractions (PMID 28465162)
- Caffeine results in decreased cellular biogenic amine catabolic process, in Brain, Subcellular Fractions (PMID 28465162)
- Caffeine results in increased cellular response to X-ray, in Embryo, Mammalian, Fibroblasts, Cell Line, Transformed (PMID 11278490)
- [Caffeine results in increased cellular response to X-ray] which affects G2/M transition of mitotic cell cycle, in Embryo, Mammalian, Fibroblasts, Cell Line, Transformed (PMID 11278490)
- [Caffeine results in increased cellular response to X-ray] which affects the expression of CHEK1 protein, in Embryo, Mammalian, Fibroblasts, Cell Line, Transformed (PMID 11278490)
- [Caffeine results in increased cellular response to X-ray] which affects the phosphorylation of CDK1 protein, in Embryo, Mammalian, Fibroblasts, Cell Line, Transformed (PMID 11278490)
- [Isoproterenol co-treated with Caffeine] results in decreased cGMP biosynthetic process, in Kidney (PMID 29447158)
